MNXR168322: reaction in the MetaNetX namespace

Reaction: 1-(5Z,8Z,11Z,14Z-eicosatetraenoyl)-sn-glycero-3-phosphate (MNXM1103760) + H(+) (MNXM1) + ADP (MNXM40333) = 1-(5Z,8Z,11Z,14Z-eicosatetraenoyl)-sn-glycerol (MNXM32718) + ATP (MNXM3)
Mass and charge balanced.

The same reaction in each source database:
- Rhea 43328: 1-(5Z,8Z,11Z,14Z-eicosatetraenoyl)-sn-glycerol + ATP = 1-(5Z,8Z,11Z,14Z-eicosatetraenoyl)-sn-glycero-3-phosphate + ADP + H(+)
